Kinetic measurements of one enzymatic reaction
Lactobacillus casei: D-alanine---alanyl-poly(glycerolphosphate) ligase (EC 6.3.2.16). Source: D-Alanine: membrane acceptor ligase from Lactobacillus casei (PMID 4399593).
  - forward direction; activated by Mg2+; rate law Michaelis-Menten; pH 6.5, 37 °C; Km(D-Alanine) 1.8e-05 M, concentration(unknown compound) 1.2 to 2 mg/ml, concentration(D-Alanine) 0 to 4e-05 M, concentration(ATP) 0.005 M, concentration(Mg2+) 0.025 M, concentration(Alanyl-poly(glycerolphosphate)) 1.2 to 2 mg/ml
  - forward direction; activated by Mg2+; rate law Michaelis-Menten; pH 6.5, 37 °C; concentration(ATP) 0 to 0.01 M, concentration(unknown compound) 1.2 to 2 mg/ml, concentration(Mg2+) 0 to 0.03 M, concentration(Alanyl-poly(glycerolphosphate)) 1.2 to 2 mg/ml, Km(ATP) 0.0033 M, concentration(D-Alanine) 0.0001 M
  - forward direction; activated by Mg2+; inhibited by D-2-Aminobutyrate; rate law Competitive inhibition; pH 6.5, 37 °C; concentration(D-2-Aminobutyrate) 0 to 0.004 M, concentration(ATP) 0.005 M, concentration(Alanyl-poly(glycerolphosphate)) 1.2 to 2 mg/ml, concentration(Mg2+) 0.025 M, concentration(D-Alanine) 0 to 4e-05 M, Ki(D-2-Aminobutyrate) 0.0006 M, concentration(unknown compound) 1.2 to 2 mg/ml
  - forward direction; activated by Mg2+; inhibited by D-Serine; rate law Competitive inhibition; pH 6.5, 37 °C; concentration(Mg2+) 0.025 M, concentration(Alanyl-poly(glycerolphosphate)) 1.2 to 2 mg/ml, concentration(ATP) 0.005 M, concentration(D-Alanine) 0.0001 M, Ki(D-Serine) 0.034 M, concentration(unknown compound) 1.2 to 2 mg/ml
  - forward direction; activated by Mg2+; inhibited by D-Alanine hydroxamate; rate law Competitive inhibition; pH 6.5, 37 °C; concentration(D-Alanine hydroxamate) 0 to 0.0178 M, concentration(Alanyl-poly(glycerolphosphate)) 1.2 to 2 mg/ml, concentration(unknown compound) 1.2 to 2 mg/ml, Ki(D-Alanine hydroxamate) 0.0013 M, concentration(ATP) 0.005 M, concentration(D-Alanine) 0 to 4e-05 M, concentration(Mg2+) 0.025 M
  - forward direction; activated by Mg2+; inhibited by D-2-Aminobutanoylhydroxamate; rate law Competitive inhibition; pH 6.5, 37 °C; concentration(D-Alanine) 0.0001 M, concentration(ATP) 0.005 M, concentration(unknown compound) 1.2 to 2 mg/ml, Ki(D-2-Aminobutanoylhydroxamate) 0.007 M, concentration(Alanyl-poly(glycerolphosphate)) 1.2 to 2 mg/ml, concentration(Mg2+) 0.025 M
  - forward direction; activated by Mg2+; inhibited by D-Alaninamide; rate law Competitive inhibition; pH 6.5, 37 °C; concentration(Mg2+) 0.025 M, concentration(ATP) 0.005 M, concentration(unknown compound) 1.2 to 2 mg/ml, concentration(D-Alanine) 0.0001 M, Ki(D-Alaninamide) 0.0075 M, concentration(Alanyl-poly(glycerolphosphate)) 1.2 to 2 mg/ml
  - forward direction; activated by Mg2+; inhibited by D-Alaninol; rate law Competitive inhibition; pH 6.5, 37 °C; concentration(Alanyl-poly(glycerolphosphate)) 1.2 to 2 mg/ml, concentration(unknown compound) 1.2 to 2 mg/ml, concentration(Mg2+) 0.025 M, Ki(D-Alaninol) 0.07 M, concentration(ATP) 0.005 M, concentration(D-Alanine) 0.0001 M
Streptococcus pyogenes: D-alanine---alanyl-poly(glycerolphosphate) ligase (EC 6.3.2.16). Source: Incorporation of D-alanine into the membrane of Streptococcus pyogenes and its stabilized L-form (PMID 4612001).
  - forward direction; cofactor Mg2+; rate law Michaelis-Menten; pH 7.8, 37 °C; Km(D-Alanine) 2.6e-05 M, concentration(ATP) 0.005 M, concentration(D-Alanine) 1.4e-05 to 6.7e-05 M, concentration(unknown compound) 2.68 mg/ml, concentration(Mg2+) 0.025 M, concentration(Alanyl-poly(glycerolphosphate)) 2.14 mg/ml
  - forward direction; cofactor Mg2+; rate law Michaelis-Menten; pH 7.8, 37 °C; concentration(Mg2+) 0.025 M, concentration(Alanyl-poly(glycerolphosphate)) 2.14 mg/ml, Km(D-Alanine) 2.8e-05 M, concentration(unknown compound) 2.1 mg/ml, concentration(D-Alanine) 1.4e-05 to 6.7e-05 M, concentration(ATP) 0.005 M

Reaction: ATP + D-Alanine + Alanyl-poly(glycerolphosphate) <-> ADP + Phosphate + D-Alanyl-alanyl-poly(glycerolphosphate) (SABIO-RK)